Organism: Mus musculus

Receptors in cell-cell communication lists:
1. Cd81 (CD81 antigen): listed by Baccin 2020, Cain 2020, CellTalkDB, ConnectomeDB2025, LIANA mouse consensus, OmniPath ligrecextra, Skelly 2018; membrane ligand; curators' verdict: correct; PMID 23665349, 28098909, 19574424
2. Igf1r (Insulin-like growth factor 1 receptor): listed by Baccin 2020, Cain 2020, CellTalkDB, ConnectomeDB2025, LIANA mouse consensus, Skelly 2018; inferred from the human pair; membrane ligand; curators' verdict: correct; PMID 18413366
3. A0A0R4J0I9: listed by OmniPath ligrecextra; PMID 32196115
4. E9QNX9: listed by OmniPath ligrecextra; PMID 18413366
5. Flt1 (Vascular endothelial growth factor receptor 1): listed by LIANA mouse consensus
6. Lrp1 (Prolow-density lipoprotein receptor-related protein 1): listed by LIANA mouse consensus
7. Lrp2 (Low-density lipoprotein receptor-related protein 2): listed by LIANA mouse consensus
8. Lrrtm4 (Leucine-rich repeat transmembrane neuronal protein 4): listed by ConnectomeDB2025; inferred from the human pair; PMID 23911103
9. Tnfrsf11b (Tumor necrosis factor receptor superfamily member 11B): listed by LIANA mouse consensus
10. Unc5c (Netrin receptor UNC5C): listed by LIANA mouse consensus
11. Unc5d (Netrin receptor UNC5D): listed by LIANA mouse consensus
12. Vsig10l (V-set and immunoglobulin domain-containing protein 10-like): listed by LIANA mouse consensus

Ligand: Gpc3
Protein name: Glypican-3